[LarE protein]-L-cysteine (cpd42606) in ModelSEED biochemistry

Consumed in:
- 5-carboxy-1-(5-O-phospho-beta-D-ribofuranosyl)pyridin-1-ium-3-carbonyl adenylate + [LarE protein]-L-cysteine <=> AMP + H+ + [LarE protein]-S-[5-carboxy-1-(5-O-phosphono-beta-D-ribofuranosyl)pyridinium-3-carbonyl]-L-cysteine (rxn53760)
- 1-(5-O-phospho-beta-D-ribofuranosyl)-5-(sulfanylcarbonyl)pyridin-1-ium-3-carbonyl adenylate + [LarE protein]-L-cysteine <=> AMP + H+ + [LarE protein]-S-[1-(5-O-phosphono-beta-D-ribofuranosyl)-5-(sulfanylcarbonyl)pyridinium-3-carbonyl]-L-cysteine (rxn53762)
- ATP + P2CMN + [LarE protein]-L-cysteine <=> PPi + AMP + H+ + PCTMN + [LarE protein]-dehydroalanine (rxn53765)
- ATP + PCTMN + [LarE protein]-L-cysteine <=> PPi + AMP + H+ + P2TMN + [LarE protein]-dehydroalanine (rxn53784)